Adenosylcobalamin biosynthesis in Shewanella sp. (strain W3-18-1)

Class: Cofactor biosynthesis

Sub-pathway: adenosylcobalamin from cob(II)yrinate a,c-diamide
Step 7 of 7: Adenosylcobinamide-GDP ribazoletransferase, gene cobS (Sputw3181_0987), UniProt A1RGP2, EC 2.7.8.26
  alpha-ribazole + adenosylcob(III)inamide-GDP = adenosylcob(III)alamin + GMP + H(+) [RHEA:16049]
  alpha-ribazole 5'-phosphate + adenosylcob(III)inamide-GDP = adenosylcob(III)alamin 5'-phosphate + GMP + H(+) [RHEA:23560]
  Cofactors: Mg(2+)
  Location: Cell inner membrane; Multi-pass membrane protein
  Evidence for the pathway: by sequence model
